Hsd3b6, hydroxy-delta-5-steroid dehydrogenase, 3 beta- and steroid delta-isomerase 6 (Mus musculus)

Lipid-related gene in the LIPID MAPS Proteome Database (LMP002923). Gene ID 15497. UniProt O35469.

Synonyms: D19210
Alternate names: 3 beta-hydroxysteroid dehydrogenase/Delta 5-->4-isomerase type 6; 3beta-HSD VI; 3-beta-HSD VI; hydroxysteroid dehydrogenase-6, delta<5>-3-beta; 3 beta-hydroxysteroid dehydrogenase/Delta 5-->4-isomerase type VI; hydroxy-delta-5-steroid dehydrogenase, 3 beta- and steroid delta-isomerase 6 pseudogene
Map Location: 3 F2.2 3
EC Number: 1.1.1.-
Catalytic Activity: A 3-beta-hydroxy-Delta(5)-steroid + NAD(+) = a 3-oxo-Delta(5)-steroid + NADH.
Catalytic Activity: A 3-oxo-Delta(5)-steroid = a 3-oxo-Delta(4)- steroid.
Function: 3-beta-HSD is a bifunctional enzyme, that catalyzes the oxidative conversion of Delta(5)-ene-3-beta-hydroxy steroid, and the oxidative conversion of ketosteroids. The 3-beta-HSD enzymatic system plays a crucial role in the biosynthesis of all classes of hormonal steroids. May be involved in local production of progesterone.
Pathway: Lipid metabolism; steroid biosynthesis.
Similarity: Belongs to the 3-beta-HSD family. {ECO:0000305}.
Subcellular Location: Endoplasmic reticulum membrane; Single-pass membrane protein. Mitochondrion membrane; Single-pass membrane protein.
Tissue Specificity: Expressed in skin and testis.
KEGG pathways: Ovarian steroidogenesis; Steroid hormone biosynthesis
GO function: 3-beta-hydroxy-delta5-steroid dehydrogenase activity (IEA); steroid delta-isomerase activity (IEA)
GO process: steroid biosynthetic process (IEA)
GO component: endoplasmic reticulum (IEA); integral component of membrane (IEA); mitochondrion (IEA)
Domains: 3-beta hydroxysteroid dehydrogenase/isomerase; NAD(P)-binding domain